# Acox57D-d, acyl-Coenzyme A oxidase at 57D distal (Drosophila melanogaster)

Lipid-related gene in the LIPID MAPS Proteome Database (LMP008805). Gene ID 37446. UniProt Q9W2G8.

Synonyms: acox; Acox57Dd; CG9709; D-acox; Dmel\CG9709
Map Location: 57E1-57E1
Similarity: Belongs to the acyl-CoA oxidase family.
GO function: acyl-CoA dehydrogenase activity (IEA); acyl-CoA oxidase activity (IEA); flavin adenine dinucleotide binding (IEA)
GO process: fatty acid beta-oxidation (IEA)
GO component: peroxisome (ISM)
Domains: Acyl-CoA dehydrogenase/oxidase C-terminal; Acyl-CoA dehydrogenase/oxidase, N-terminal; Acyl-CoA dehydrogenase/oxidase, N-terminal and middle domain; Acyl-CoA oxidase; Acyl-CoA oxidase, C-terminal; Acyl-CoA oxidase/dehydrogenase, central domain; Acyl-coenzyme A oxidase, N-terminal